Pathway figure: Analysis of metabolic pathways associated with metabolite accumulation in colored highland barley
Paper: Analysis of antioxidant capacity and wine quality characteristics of fermented colored highland barley based on metabolomics. Mengru Han, et al. Food Chem X. 2025 Aug;30(NA). PMC12410008, F5

Caption: Analysis of metabolic pathways associated with metabolite accumulation in colored highland barley. Light green represents the phenylpropanoid biosynthesis pathway, light blue represents the flavonoid, flavone, and flavonol biosynthesis pathway, and light yellow represents the anthocyanin biosynthesis pathway. Red text represents differential metabolites, and the corresponding red-yellow-green heat map shows metabolite changes. (For interpretation of the references to color in this figure legend, the reader is referred to the web version of this article.)
